Organism: Mus musculus

Ligands in cell-cell communication lists:
1. [this receptor]: listed by CellChatDB v2; PCDH signalling; cell-cell contact; PMID 35253643, 32694982

Receptor: Pcdhgc4